MNXR105580: Amino Acid-Polyamine-Organocation (APC)

Reaction: L-isoleucine (MNXM728337) [side 1] + L-tyrosine (MNXM76) [side 2] = L-isoleucine (MNXM728337) [side 2] + L-tyrosine (MNXM76) [side 1]
Mass and charge balanced. Transport between compartments.
Compounds:
- L-isoleucine (MNXM728337; chebi:58045), C6H13NO2, charge 0, SMILES CC[C@H](C)[C@H]([NH3+])C(=O)[O-]
- L-tyrosine (MNXM76; chebi:58315), C9H11NO3, charge 0, SMILES [NH3+][C@@H](CC1=CC=C(O)C=C1)C(=O)[O-]
EC numbers: 2.A.3.8.1

The same reaction in each source database:
- BiGG r1634 (Amino Acid-Polyamine-Organocation (APC)): L-Tyrosine [cytosol] + L-Isoleucine [extracellular] = L-Isoleucine [cytosol] + L-Tyrosine [extracellular]
- VMH r1634: L-isoleucine [cytosol] + L-tyrosine [extracellular] => L-tyrosine [cytosol] + L-isoleucine [extracellular]
